# HrcA regulon

Organism: Rhodococcus sp. RHA1
Source: RegPrecise 3
Regulator type: Transcription factor
Regulation mode: repressor
Size: 5 genes in 4 operons
Method: comparative genomics reconstruction; positions are relative to the first gene's start codon

Regulated operons:
Operon hsp18
  Site: CTGGCACTCTCGGGTGCCGAGTGCTAA at -101 (score 6.8)
  hsp18 (RHA1_ro06632): Small heat shock protein 18
Operon groS-groL
  Site: TTGGCACTCTCACGTATAGAGTGCCAA at -150 (score 7)
  groS (RHA1_ro06189): Heat shock protein 60 family co-chaperone GroES
  groL (RHA1_ro06190): Heat shock protein 60 family chaperone GroEL
Operon COG2331
  Site: TTGGCACTGTCGACTGTAGAGTGCTAA at -64 (score 6.9)
  COG2331 (RHA1_ro05630): conserved hypothetical protein
Operon groL2
  Sites: CTTGCACTCACCCTGTCCGAGTGCTAA at -200 (score 6.2); TTGGCACTCACGACGCGTGAGTGCCAG at -165 (score 7)
  groL2 (RHA1_ro02146): Heat shock protein 60 family chaperone GroEL

Biological process: Heat shock response
Effector: Heat shock
Regulator family: HrcA
Regulator locus tag: RHA1_ro01247
Regulog: HrcA - Nocardiaceae
